Pathway: lipoteichoic acid biosynthesis
Organism: Streptococcus agalactiae serotype III (strain NEM316)

Class: Cell wall biogenesis

Member: D-alanine--D-alanyl carrier protein ligase, gene dltA (gbs1833), UniProt Q8VM67, EC 6.2.1.54
  holo-[D-alanyl-carrier protein] + D-alanine + ATP = D-alanyl-[D-alanyl-carrier protein] + AMP + diphosphate [RHEA:55132]
  Location: Cytoplasm
  Evidence for the pathway: by sequence model
Member: D-alanyl carrier protein, gene dltC (gbs1831), UniProt P0A3A0
  Location: Cytoplasm
  Function: Carrier protein involved in the D-alanylation of lipoteichoic acid (LTA). The loading of thioester-linked D-alanine onto DltC is catalyzed by D-alanine--D-alanyl carrier protein ligase DltA. The DltC-carried D-alanyl group is further transferred to cell membrane phosphatidylglycerol (PG) by forming an ester bond, probably catalyzed by DltD. D-alanylation of LTA plays an important role in modulating the properties of the cell wall in Gram-positive bacteria, influencing the net charge of the cell wall.
  Evidence for the pathway: by sequence model
